# Toxoflavine
KEGG compound C16789

Properties
  Formula: C7H7N5O2
  Exact mass: 193.0600
  Mol weight: 193.16

Reactions
  S-Adenosyl-L-methionine + Reumycin <=> S-Adenosyl-L-homocysteine + Toxoflavine (R12158, EC 2.1.1.349)

Cross-references
  CAS: 84-82-2
  PubChem: 96023313
  ChEBI: 80729
  PDB-CCD: TOF[PDBj]
  J-GLOBAL: J4.901H
